TACR2 (Homo sapiens): relations recorded in Comparative Toxicogenomics Database
Gene-to-gene relations here were derived automatically, often by joining two papers through a shared chemical. They need not mean that one gene acts on the other.

TACR2 is affected by CGP 52608 [PMID 28238834]; Neurokinin A; Resveratrol [PMID 23557933]; aristolochic acid A [PMID 33212167]; benzo[a]pyrene [PMID 27901495]; bisphenol A [PMID 25181051, 30816183, 31601247, 31715268, 32528016]; fonofos [PMID 22847954]; parathion [PMID 22847954]; terbufos [PMID 22847954]; triclosan [PMID 30510588]; valproic acid [PMID 29154799].
TACR2 is in a complex with RORA.